Complex: Scribble cell polarity complex, DLG5-LLGL2-SCRIB variant
Organism: Homo sapiens
Complex Portal accession: CPX-6187
Also called: Scribble/Lgl/Dlg polarity protein complex

Evolutionarily conserved complex that acts as a key regulator of cell polarity and cell shape. It plays a major role in establishment, regulation, and maintenance of apicobasal polarity in epithelial cells. It localizes to the basolateral membrane in epithelial cells and is required for proper localization of the other PDZ protein complexes involved in apicobasal polarity: CRUMBS (CPX-6166, CPX-6167 and CPX-6180) and PAR.

Properties: In humans they exist five DLG (DLG1-5) and two LGL (LLGL1-2) genes.

Gene Ontology: establishment or maintenance of epithelial cell apical/basal polarity (GO:0045197); adherens junction (GO:0005912)

Components:
- SCRIB (Protein scribble homolog, UniProt Q14160)
- LLGL2 (LLGL scribble cell polarity complex component 2, UniProt Q6P1M3)
- DLG5 (MAGUK scaffold protein DLG5, UniProt Q8TDM6)

Evidence: biological system reconstruction evidence based on inference from background scientific knowledge used in manual assertion (ECO:0005547)
References: PMID 32411799, PMID 23397623, PMID 28169360